Reaction: neomorphinone + NAD(P)H = neomorphine + NAD(P)
Not balanced or not checked.

The same reaction in each source database:
- MetaCyc: neomorphine + NAD(P)+ <= neomorphinone + NAD(P)H + H+

Names: morphine 6-dehydrogenase
EC numbers: 1.1.1.218 (morphine 6-dehydrogenase)
Source identifiers: MetaCyc RXN-23591
MetaNetX MNXR200146
